Lysine degradation in an organism that the file does not name
Subsystem of OptFlux repository model iCyc792, a genome-scale metabolic model of an organism that the file does not name. It holds 1 reaction and 1 gene.
The model file names no subsystems; reactions are grouped by the subsystem or pathway that their identifiers have in BiGG, VMH, KEGG or MetaCyc, so a group may be only a fragment of its pathway.

reaction | equation | compartment | EC | gene rule | PMID
L-Lysine carboxy-lyase | H+ + L-Lysine => CO2 + Cadaverine | cytosol | 4.1.1.18 | PCC7424_3429 | -